Ribose-phosphate pyrophosphokinase 3 (gene PRPS1L1, UniProt P21108, HMDBP00566, locus 7p21.1); also called PRPS1-like 1, PRS-III, Phosphoribosyl pyrophosphate synthase 1-like 1, Phosphoribosyl pyrophosphate synthase III

Organism: Homo sapiens
EC: 2.7.6.1
General function: Involved in magnesium ion binding
Specific function: Catalyzes the synthesis of phosphoribosylpyrophosphate (PRPP) that is essential for nucleotide synthesis.
Domains: Pribosyltran (PF00156)

Reactions
reaction R01049 (experimental data)

Pathways
5-phospho-alpha-D-ribose 1-diphosphate biosynthesis; Adenine phosphoribosyltransferase deficiency (APRT) (SMP00535); Adenosine Deaminase Deficiency (SMP00144); Adenylosuccinate Lyase Deficiency (SMP00167); AICA-Ribosiduria (SMP00168); Azathioprine Action Pathway (SMP00427); Glucose-6-phosphate dehydrogenase deficiency (SMP00518); Gout or Kelley-Seegmiller Syndrome (SMP00365); Lesch-Nyhan Syndrome (LNS) (SMP00364); Mercaptopurine Action Pathway (SMP00428); Mitochondrial DNA depletion syndrome (SMP00536); Molybdenum Cofactor Deficiency (SMP00203); Myoadenylate deaminase deficiency (SMP00537); Pentose phosphate pathway (map00030); pentose phosphate pathway; Purine metabolism (map00230); Purine metabolism (map00230); Purine Nucleoside Phosphorylase Deficiency (SMP00210); Ribose-5-phosphate isomerase deficiency (SMP00519); Thioguanine Action Pathway (SMP00430); Transaldolase deficiency (SMP00520); Xanthine Dehydrogenase Deficiency (Xanthinuria) (SMP00220); Xanthinuria type I (SMP00512); Xanthinuria type II (SMP00513)

Associated metabolites
D-Ribose 5-phosphate; Phosphoribosyl pyrophosphate; Magnesium; Adenosine monophosphate; Adenosine triphosphate; D-Ribulose 5-phosphate

Gene Ontology
Biological process: nucleotide biosynthetic process; nucleoside metabolic process; 5-phosphoribose 1-diphosphate biosynthetic process; ribonucleoside monophosphate biosynthetic process
Function: ion binding; cation binding; metal ion binding; binding; catalytic activity; transferase activity; transferase activity, transferring phosphorus-containing groups; magnesium ion binding; diphosphotransferase activity; ribose phosphate diphosphokinase activity
Molecular function: magnesium ion binding; ATP binding; protein homodimerization activity; kinase activity; ribose phosphate diphosphokinase activity
Process: metabolic process; nitrogen compound metabolic process; cellular nitrogen compound metabolic process; nucleobase, nucleoside, nucleotide and nucleic acid metabolic process; nucleobase, nucleoside and nucleotide metabolic process; nucleoside phosphate metabolic process; nucleotide metabolic process; biosynthetic process; cellular biosynthetic process; nucleoside metabolic process; nucleotide biosynthetic process; nucleoside monophosphate metabolic process; nucleoside monophosphate biosynthetic process; ribonucleoside monophosphate biosynthetic process

References
PMID 15489334, PMID 19608861, PMID 2168892